Amino Acid Biosynthesis Inhibitors in Tuberculosis Drug Discovery
Amino Acid Biosynthesis Inhibitors in Tuberculosis Drug Discovery. Michela Guida, et al. Pharmaceutics. 2024 Jun;16(6). PMC11206623, F20

Schematic representation of Asp metabolic pathway
